# Lactose synthase

Organism: Homo sapiens
Cofactors: Calcium, Manganese

## Subunits
Alpha-lactalbumin (LALBA, UniProt P00709). Regulatory subunit of lactose synthase, changes the substrate specificity of galactosyltransferase in the mammary gland making glucose a good acceptor substrate for this enzyme. This enables LS to synthesize lactose, the major carbohydrate component of milk. In other tissues, galactosyltransferase transfers galactose onto the N-acetylglucosamine of the oligosaccharide chains in glycoproteins.
Beta-1,4-galactosyltransferase 1 (B4GALT1, UniProt P15291), 2 copies, EC 2.4.1.-; 2.4.1.22; 2.4.1.90; 2.4.1.38; 2.4.1.-. The Golgi complex form catalyzes the production of lactose in the lactating mammary gland and could also be responsible for the synthesis of complex-type N-linked oligosaccharides in many glycoproteins as well as the carbohydrate moieties of glycolipids. The cell surface form functions as a recognition molecule during a variety of cell to cell and cell to matrix interactions, as those occurring during development and egg fertilization, by binding to specific oligosaccharide ligands on opposing cells or in the extracellular matrix.

## Reactions catalysed
D-Glucose + Uridine diphosphategalactose => Uridine 5'-diphosphate + α-Lactose